Module: Methanofuran biosynthesis
KEGG module M00935
Class: Pathway modules > Energy metabolism > Methane metabolism

[Reaction steps]
Step 1: D-Glyceraldehyde 3-phosphate => (5-Formylfuran-3-yl)methyl phosphate. (5-Formylfuran-3-yl)methyl phosphate + Orthophosphate + 2 H2O <=> 2 D-Glyceraldehyde 3-phosphate (R10935, EC 4.2.3.153); catalysed by (5-formylfuran-3-yl)methyl phosphate synthase (mfnB, K09733).
Step 2: (5-Formylfuran-3-yl)methyl phosphate => [5-(Aminomethyl)furan-3-yl]methyl phosphate. (5-Formylfuran-3-yl)methyl phosphate + L-Alanine <=> [5-(Aminomethyl)furan-3-yl]methyl phosphate + Pyruvate (R11038, EC 2.6.1.108); catalysed by (5-formylfuran-3-yl)methyl phosphate transaminase (mfnC, K19793).
Step 3: [5-(Aminomethyl)furan-3-yl]methyl phosphate => [5-(Aminomethyl)furan-3-yl]methyl diphosphate. [5-(Aminomethyl)furan-3-yl]methyl phosphate + ATP <=> [5-(Aminomethyl)furan-3-yl]methyl diphosphate + ADP (R11039, EC 2.7.4.31); catalysed by 5-(aminomethyl)-3-furanmethanol phosphate kinase (mfnE, K07144).
Step 4: New starting compound: L-Tyrosine => Tyramine. L-Tyrosine <=> Tyramine + CO2 (R00736, EC 4.1.1.25, 4.1.1.28); catalysed by tyrosine decarboxylase / aspartate 1-decarboxylase (mfnA, adc, K18933).
Step 5: Tyramine => gamma-Glutamyltyramine. ATP + Tyramine + L-Glutamate <=> ADP + Orthophosphate + gamma-Glutamyltyramine (R10902, EC 6.3.4.24); catalysed by tyramine---L-glutamate ligase (mfnD, K06914).
Step 6: [5-(Aminomethyl)furan-3-yl]methyl diphosphate + gamma-Glutamyltyramine => (4-{4-[2-(gamma-L-Glutamylamino)ethyl]phenoxymethyl}furan-2-yl)methanamine. [5-(Aminomethyl)furan-3-yl]methyl diphosphate + gamma-Glutamyltyramine <=> (4-{4-[2-(gamma-L-Glutamylamino)ethyl]phenoxymethyl}furan-2-yl)methanamine + Diphosphate (R11040, EC 2.5.1.131); catalysed by (4-(4-[2-(gamma-L-glutamylamino)ethyl]phenoxymethyl)furan-2-yl)methanamine synthase (mfnF, K07072).

[Required orthologs, block by block]
Step 1: (5-formylfuran-3-yl)methyl phosphate synthase (mfnB, K09733)
Step 2: (5-formylfuran-3-yl)methyl phosphate transaminase (mfnC, K19793)
Step 3: 5-(aminomethyl)-3-furanmethanol phosphate kinase (mfnE, K07144)
Step 4: tyrosine decarboxylase / aspartate 1-decarboxylase (mfnA, adc, K18933)
Step 5: tyramine---L-glutamate ligase (mfnD, K06914)
Step 6: (4-(4-[2-(gamma-L-glutamylamino)ethyl]phenoxymethyl)furan-2-yl)methanamine synthase (mfnF, K07072)

[Logical definition]
K09733 K19793 K07144 K18933 K06914 K07072

[Organisms with the complete set]
* 49 genomes: Archaea 46, Other 3
* Including Methanocaldococcus jannaschii, Methanocaldococcus fervens, Methanocaldococcus vulcanius, Methanocaldococcus sp. FS406-22, Methanocaldococcus bathoardescens, Methanocaldococcus lauensis SG7

[Pathways]
* Methane metabolism (map00680)
* Metabolic pathways (map01100)
* Biosynthesis of cofactors (map01240)

[References]
* Kezmarsky ND et al. Identification and characterization of a L-tyrosine decarboxylase in Methanocaldococcus jannaschii. Biochim Biophys Acta 1722:175-82 (2005) doi:10.1016/j.bbagen.2004.12.003
* Wang Y et al. Identification of the Final Two Genes Functioning in Methanofuran Biosynthesis in Methanocaldococcus jannaschii. J Bacteriol 197:2850-8 (2015) doi:10.1128/JB.00401-15
